Styrene degradation (pathway)

ModelSEED model template for mycobacteria. Each reaction is followed by the functional roles that bring it into a model.

Acrylamide <=> H2O + Vinyl cyanide (rxn03680; conditional)
2 H2O + Vinyl cyanide <=> NH3 + Acrylate (rxn03659; conditional)
Acetyl-CoA + Acrylate <=> Acetate + Acrylyl-CoA (rxn03799; conditional)
Acetate + Lactoyl-CoA <=> Acetyl-CoA + L-Lactate (rxn03798; conditional)
NADH + O2 + H+ + Styrene <=> NAD + Styrene cis-glycol (rxn03717; conditional)
NAD + Styrene cis-glycol <=> NADH + H+ + 3-Vinylcatechol (rxn03655; conditional)
O2 + 3-Vinylcatechol <=> H+ + 2-Hydroxy-6-oxoocta-2,4,7-trienoate (rxn03704; conditional)
  requires: catechol 2,3-dioxygenase (EC 1.13.11.2)
H2O + 2-Hydroxy-6-oxoocta-2,4,7-trienoate <=> H+ + Acrylate + Oxopent-4-enoate (rxn03663; conditional)
H2O + Acrylamide => NH3 + Acrylate (rxn03839; conditional)
  requires: Aliphatic amidase amiE (EC 3.5.1.4)
2 H2O + H+ + Benzyl cyanide <=> NH3 + PACT (rxn07645; conditional)
H2O + Benzyl cyanide <=> 2-Phenylacetamide (rxn07644; conditional)
O2 + FADH2 + Styrene => H2O + FAD + (S)-2-phenyloxirane (rxn23163; gapfilling)
(S)-2-phenyloxirane => alpha-Tolualdehyde (rxn23164; gapfilling)